Harmaline
Cavia porcellus, Comparative Toxicogenomics Database, MeSH D006246

Harmaline binds to protein:
- AHR (PMID 22037238)

Interactions in context:
- Harmaline inhibits the reaction [Tetrachlorodibenzodioxin binds to AHR protein] (PMID 22037238)
- Harmaline inhibits the reaction [Tetrachlorodibenzodioxin promotes the reaction [AHR protein binds to ARNT protein]] (PMID 22037238)
- Harmaline inhibits the reaction [Tetrachlorodibenzodioxin results in increased activity of AHR protein] (PMID 22037238)
